A compound

Properties:
Formula: C4H8O3
Exact mass: 104.0473
Mol weight: 104.1045

The compound described above: Methyl methoxyacetate
KEGG compound C14601

Cross-references:
CAS: 6290-49-9
PubChem: 17395601
ChEBI: 34841
NIKKAJI: J39.927B
